14 reactions in ModelSEED biochemistry, ordered through shared intermediates.

1. (S)-Hemiketal => (S)-Chiral alcohol
  R09307, rxn16156
2. NADPH + H+ + 4-(3'-acetyl-5'-hydroxy-4'-oxo-1',4'-dihydronapthalen-2'-yl)-3-oxobutanoate <=> NADP + (S)-Chiral alcohol
  RXN1A0-6310.c, rxn26494; EC 1.1.1.-; dG'0 -6.4 +/- 0.3 kcal/mol (eQuilibrator)
3. (S)-Hemiketal => H2O + (S)-DNPA
  R09308, rxn16157; EC 4.2.1.-
4. (S)-DNPA + Donor-H2 <=> 5-Deoxodihydrokalafungin + Acceptor
  RXN1A0-6316.c, rxn26495
5. O2 + FMNH2 + 5-Deoxodihydrokalafungin => H2O + FMN + Dihydrokalafungin dihydroquinone form
  unnamed reaction, rxn43719
6. O2 + FMNH2 + Dihydrokalafungin dihydroquinone form => H2O + FMN + DHK-OH
  dihydrokalafungin-dihydroquinone,FMNH2:oxygen oxidoreductase (hydroxylating), rxn16162; EC 1.14.14.-
7. 2 DHK-OH + 3 Acceptor <=> Actinorhodin + 3 Donor-H2
  unnamed reaction, rxn47958
8. NADPH + 2 H+ + Actinorhodin-Intermediate-1 <=> NADP + Actinorhodin-Intermediate-2
  RXN1A0-6303.c, rxn26491; EC 1.3.1.-
9. Actinorhodin-Intermediate-2 <=> 2 H2O + Actinorhodin-Intermediate-3
  RXN1A0-6305.c, rxn26492; EC 4.2.1.-
10. Actinorhodin-Intermediate-3 <=> H2O + 4-(3'-acetyl-5'-hydroxy-4'-oxo-1',4'-dihydronapthalen-2'-yl)-3-oxobutanoate + Polyketide-ACP-Proteins
  RXN1A0-6307.c, rxn26493; EC 4.-.-.-
11. 8 H+ + 8 Malonyl-CoA + Polyketide-ACP-Proteins <=> 8 CoA + 8 CO2 + Hepta-oxo-hexadecanoyl-ACPs
  RXN1A0-6297.c, rxn26489; EC 2.3.1.-
12. NADP + Actinorhodin-Intermediate-2 <=> NADPH + H+ + Hepta-oxo-hexadecanoyl-ACPs
  unnamed reaction, rxn40813
13. H2O + Actinorhodin-Intermediate-4 <=> H+ + 4-(3'-acetyl-5'-hydroxy-4'-oxo-1',4'-dihydronapthalen-2'-yl)-3-oxobutanoate + Polyketide-ACP-Proteins
  unnamed reaction, rxn41906
14. Actinorhodin-Intermediate-3 <=> H2O + Actinorhodin-Intermediate-4
  unnamed reaction, rxn43184

Name of this MetaCyc pathway: actinorhodin biosynthesis
Classes: Antibiotic Biosynthesis; Secondary Metabolite Biosynthesis